Pathway: N-acetylneuraminate degradation
Organism: Yersinia pseudotuberculosis serotype O:3 (strain YPIII)

Class: Amino-sugar metabolism

Sub-pathway: D-fructose 6-phosphate from N-acetylneuraminate
Step 2 of 5: N-acetylmannosamine kinase, gene nanK (YPK_1404), UniProt B1JFW2, EC 2.7.1.60
  an N-acyl-D-mannosamine + ATP = an N-acyl-D-mannosamine 6-phosphate + ADP + H(+) [RHEA:23832]
  Evidence for the pathway: by sequence model
Step 3 of 5: N-acetylmannosamine-6-phosphate 2-epimerase, gene nanE (YPK_1401), UniProt B1JFV9, EC 5.1.3.9
  an N-acyl-D-mannosamine 6-phosphate => an N-acyl-D-glucosamine 6-phosphate [RHEA:23932]
  aldehydo-N-acetyl-D-mannosamine 6-phosphate => N-acetyl-D-glucosamine 6-phosphate [RHEA:25257]
  Evidence for the pathway: by sequence model
Step 5 of 5: Glucosamine-6-phosphate deaminase, gene nagB (YPK_2997), UniProt B1JG88, EC 3.5.99.6
  alpha-D-glucosamine 6-phosphate + H2O = beta-D-fructose 6-phosphate + NH4(+) [RHEA:12172]
  Regulation: Allosterically activated by N-acetylglucosamine 6-phosphate (GlcNAc6P).
  Evidence for the pathway: by sequence model
